MmGT (cpd34722) in ModelSEED biochemistry

formula C14H18N2O4S2, charge 0, mass 342.427; SMILES CS[C@@]12CC3=CC=C[C@H](O)[C@H]3N1C(=O)[C@](S)(CO)N(C)C2=O; InChIKey KGDXJAMCZBMXFU-DUBDDPSESA-N

Synonyms: mono(methylsulfanyl)gliotoxin; mono(methylthio)gliotoxin; monodethiomono(methylthio)gliotoxin

MetaCyc CPD-17455

Formed in:
- S-Adenosyl-L-methionine + dithiogliotoxin <=> S-Adenosyl-homocysteine + MmGT (rxn45135)
Consumed in:
- S-Adenosyl-L-methionine + MmGT <=> S-Adenosyl-homocysteine + H+ + BmGT (rxn43336)